Downstream signaling of Frizzled proteins (Fzds)
Frizzled Receptors in Tumors, Focusing on Signaling, Roles, Modulation Mechanisms, and Targeted Therapies. Yu Sun, et al. Oncol Res. 2021;28(6):661-674. PMC7962935, Figure 1

Downstream signaling of Frizzled proteins (Fzds). (A) β-Catenin pathway. (B) G protein–Ca2+–PKC pathway. (C) PCP pathway.

Possible Homo sapiens genes, matched automatically to the figure's text: LRP5, LRP6, APC, GSK3B, CTNNB1, RHO
